MNXR184763: reaction in the MetaNetX namespace

Reaction: 4alpha-hydroxymethyl-ergosta-7,24(24(1))-dien-3beta-ol (MNXM10263) + 2 FERRICYTOCHROME-B5 (MNXM726595) + H2O (WATER) = 24-methylidenelophenol (MNXM1371336) + 2 FERROCYTOCHROME-B5 (MNXM726613) + O2 (MNXM735438)
Not balanced or not checked.

The same reaction in each source database:
- ModelSEED rxn42717: O2 + 2 H+ + 24-Methylene lophenol + 2 FERROCYTOCHROME-B5 = H2O + 4alpha-hydroxymethyl-ergosta-7,24(241)-dien-3beta-ol + 2 FERRICYTOCHROME-B5
